Pathway: L-tryptophan biosynthesis
Organism: Clavibacter sepedonicus (Clavibacter michiganensis subsp. sepedonicus)

Class: Amino-acid biosynthesis

Sub-pathway: L-tryptophan from chorismate
Step 2 of 5: Anthranilate phosphoribosyltransferase, gene trpD (CMS0699), UniProt B0REA1, EC 2.4.2.18
  N-(5-phospho-beta-D-ribosyl)anthranilate + diphosphate = 5-phospho-alpha-D-ribose 1-diphosphate + anthranilate [RHEA:11768]
  Cofactors: Mg(2+)
  Function: Catalyzes the transfer of the phosphoribosyl group of 5-phosphorylribose-1-pyrophosphate (PRPP) to anthranilate to yield N-(5'-phosphoribosyl)-anthranilate (PRA).
  Evidence for the pathway: by sequence model
Step 5 of 5: Tryptophan synthase beta chain, gene trpB (CMS2009), UniProt B0REU1, EC 4.2.1.20
  (1S,2R)-1-C-(indol-3-yl)glycerol 3-phosphate + L-serine = D-glyceraldehyde 3-phosphate + L-tryptophan + H2O [RHEA:10532]
  Cofactors: pyridoxal 5'-phosphate
  Evidence for the pathway: by sequence model
